Reaction: indolin-3-one (MNXM1368772) + NADP(+) (MNXM5) + H2O (WATER) = H(+) (MNXM1) + indole (MNXM735090) + O2 (MNXM735438) + NADPH (MNXM738702)
Mass and charge balanced.

The same reaction in each source database:
- ModelSEED: NADPH + O2 + H+ + indol = H2O + NADP + Indoxyl

Names: R02339
EC numbers: 1.14.16.-
Source identifiers: ModelSEED rxn11560
MetaNetX MNXR197843
